Csrnp1 (MGI:MGI:2387989)
Organism: Mus musculus
Type: Gene Ontology causal activity model

Annotated activities:
- Csrnp1 acts causally upstream of or within regulation of DNA-templated transcription [PMID 17143286]
- Csrnp1 acts causally upstream of or within platelet-derived growth factor receptor signaling pathway [PMID 17143286]
- Csrnp1 acts causally upstream of or within post-embryonic development [PMID 17143286]
- Csrnp1 acts causally upstream of or within roof of mouth development (results in development of secondary palate) [PMID 17143286]
- Csrnp1 acts causally upstream of or within skeletal system morphogenesis [PMID 17143286]
- Csrnp1 acts causally upstream of or within face morphogenesis [PMID 17143286]